ExuR - Clostridia-1
Clostridia-1, RegPrecise 3

Biological process: Galacturonate utilization
Effector: Galacturonate
Regulator family: LacI
Regulator type: Transcription factor
Regulation mode: repressor
Genomes: Clostridium beijerincki NCIMB 8052 (4 genes); Clostridium acetobutylicum ATCC 824 (14 genes); Clostridium butyricum 5521 (7 genes)
Most common sites: AGTTGTTAACGTTCACAAAA, AAATGTTCACGTGAACAGGG, TTTTGTTCACGTGAACAAAA, AAATGTTCACGTGTTCAAAA, TTTTGAACACGTGAACGTAA, AGTTGTTCACGTTCACAAAA

Regulated gene orthologs, most conserved first:
- uxaC (Uronate isomerase (EC 5.3.1.12)): 2 of 3 genomes (Cbei_1832, CAC0692)
- uxaB (Altronate oxidoreductase (EC 1.1.1.58)): 2 of 3 genomes (Cbei_1833, CAC0695)
- uxaT (Galacturonate transporter UxaT): 2 of 3 genomes (Cbei_1835, CAC0694)
- rhiN (Rhamnogalacturonides degradation protein RhiN): 2 of 3 genomes (CAC0359, CBY_0243)
- PF01522 (Polysaccharide deacetylase): 2 of 3 genomes (CAC0358, CBY_0241)
- rhiT (Putative rhamnogalacturonide transporter): 2 of 3 genomes (CAC0357, CBY_0240)
- PF02589 (Domain of unknown function DUF162): 2 of 3 genomes (CAC0356, CBY_0242)
- pgl (Polygalacturonase (EC 3.2.1.15)): 2 of 3 genomes (CAC0355, CBY_0239)
- uxaA (Altronate hydrolase (EC 4.2.1.7)): 1 of 3 genomes (CAC0696)
- exuR (Hexuronate utilization transcriptional repressor ExuR, LacI family): 1 of 3 genomes (CAC0693)
- pell (Pectate lyase, secreted, polysaccharide lyase family): 1 of 3 genomes (CAP0056)
- mcp (Methyl-accepting chemotaxis protein with HAMP domain): 1 of 3 genomes (CAC2774)
- pelA (Exopolygalacturonate lyase): 1 of 3 genomes (CAC0804)
- pelL (Pectate transeliminase, secreted): 1 of 3 genomes (CAC0812)
- pelX (Exopolygalacturonate lyase): 1 of 3 genomes (CBY_2353)
